One subsystem of Ecoli-GEM, a genome-scale metabolic model of Escherichia coli str. K-12 substr. MG1655: 366 reactions and 299 genes (part 3 of 3).

reaction | equation | compartment | EC | gene rule | PMID
Phosphatidylglycerophosphate transport via ABC system (n-C14:1, periplasm) | ATP [cytosol] + H2O [cytosol] + Phosphatidylglycerophosphate (ditetradec-7-enoyl, n-C14:1) [cytosol] => ADP [cytosol] + H+ [cytosol] + Phosphatidylglycerophosphate (ditetradec-7-enoyl, n-C14:1) [periplasm] + Phosphate [cytosol] | several | - | msbA [b0914] | -
Phosphatidylglycerophosphate transport via ABC system (n-C16:0, periplasm) | ATP [cytosol] + H2O [cytosol] + Phosphatidylglycerophosphate (dihexadecanoyl, n-C16:0) [cytosol] => ADP [cytosol] + H+ [cytosol] + Phosphatidylglycerophosphate (dihexadecanoyl, n-C16:0) [periplasm] + Phosphate [cytosol] | several | - | msbA [b0914] | -
Phosphatidylglycerophosphate transport via ABC system (n-C16:1, periplasm) | ATP [cytosol] + H2O [cytosol] + Phosphatidylglycerophosphate (dihexadec-9-enoyl, n-C16:1) [cytosol] => ADP [cytosol] + H+ [cytosol] + Phosphatidylglycerophosphate (dihexadec-9-enoyl, n-C16:1) [periplasm] + Phosphate [cytosol] | several | - | msbA [b0914] | -
Phosphatidylglycerophosphate transport via ABC system (n-C18:0, periplasm) | ATP [cytosol] + H2O [cytosol] + Phosphatidylglycerophosphate (dioctadecanoyl, n-C18:0) [cytosol] => ADP [cytosol] + H+ [cytosol] + Phosphatidylglycerophosphate (dioctadecanoyl, n-C18:0) [periplasm] + Phosphate [cytosol] | several | - | msbA [b0914] | -
Phosphatidylglycerophosphate transport via ABC system (n-C18:1, periplasm) | ATP [cytosol] + H2O [cytosol] + Phosphatidylglycerophosphate (dioctadec-11-enoyl, n-C18:1) [cytosol] => ADP [cytosol] + H+ [cytosol] + Phosphatidylglycerophosphate (dioctadec-11-enoyl, n-C18:1) [periplasm] + Phosphate [cytosol] | several | - | msbA [b0914] | -
Protoheme transport via ABC system (periplasm) | ATP [cytosol] + H2O [cytosol] + Protoheme [cytosol] => ADP [cytosol] + H+ [cytosol] + Protoheme [periplasm] + Phosphate [cytosol] | several | 3.6.3.41 | ccmD [b2198] and ccmC [b2199] and ccmE [b2197] and ccmB [b2200] and ccmA [b2201] | -
Pantothenate sodium symporter (periplasm) | Sodium [periplasm] + (R)-Pantothenate [periplasm] => Sodium [cytosol] + (R)-Pantothenate [cytosol] | several | - | panF [b3258] | -
Propanal transport via channel (periplasm) | Propanal [cytosol] <=> Propanal [periplasm] | several | - | - | -
Na+/Propionate symporter (periplasm) | Sodium [periplasm] + Propionate (n-C3:0) [periplasm] => Sodium [cytosol] + Propionate (n-C3:0) [cytosol] | several | - | putP [b1015] | -
3-phenylpropionate transport via proton symport, reversible (periplasm) | H+ [periplasm] + Phenylpropanoate [periplasm] <=> H+ [cytosol] + Phenylpropanoate [cytosol] | several | - | hcaT [b2536] | -
L-Prolinylglycine (Pro-Gly) transport via ABC system (periplasm) | ATP [cytosol] + H2O [cytosol] + L-Prolinylglycine [periplasm] => ADP [cytosol] + H+ [cytosol] + Phosphate [cytosol] + L-Prolinylglycine [cytosol] | several | - | dppA [b3544] and dppC [b3542] and dppF [b3540] and dppD [b3541] and dppB [b3543] | -
L-proline transport via ABC system (periplasm) | ATP [cytosol] + H2O [cytosol] + L-Proline [periplasm] => ADP [cytosol] + H+ [cytosol] + Phosphate [cytosol] + L-Proline [cytosol] | several | - | proV [b2677] and proW [b2678] and proX [b2679] | -
L-proline reversible transport via proton symport (periplasm) | H+ [periplasm] + L-Proline [periplasm] <=> H+ [cytosol] + L-Proline [cytosol] | several | - | proP [b4111] or proY [b0402] | -
Na+/Proline-L symporter (periplasm) | Sodium [periplasm] + L-Proline [periplasm] => Sodium [cytosol] + L-Proline [cytosol] | several | - | putP [b1015] | -
Psicoselysine transport via proton symport (periplasm) | H+ [periplasm] + Psicoselysine [periplasm] => H+ [cytosol] + Psicoselysine [cytosol] | several | - | frlA [b3370] | -
Pseudouridine transport via permease | Pseudouridine [periplasm] => Pseudouridine [cytosol] | several | - | psuT [b2164] | -
Putrescine transport via ABC system (periplasm) | ATP [cytosol] + H2O [cytosol] + Putrescine [periplasm] => ADP [cytosol] + H+ [cytosol] + Phosphate [cytosol] + Putrescine [cytosol] | several | 3.6.3.31 | (potF [b0854] and potG [b0855] and potI [b0857] and potH [b0856]) or (ydcS [b1440] and ydcU [b1442] and ydcT [b1441] and ydcV [b1443]) or (potB [b1125] and potA [b1126] and potC [b1124] and potD [b1123]) | -
Putrescine/ornithine antiporter (periplasm) | Ornithine [cytosol] + Putrescine [periplasm] <=> Ornithine [periplasm] + Putrescine [cytosol] | several | - | potE [b0692] | -
Arginine/ornithine antiporter (periplasm) | L-Arginine [periplasm] + Ornithine [cytosol] <=> L-Arginine [cytosol] + Ornithine [periplasm] | several | - | ydgI [b1605] | -
Arginine/agmatine antiport (periplasm) | Agmatine [cytosol] + L-Arginine [periplasm] <=> Agmatine [periplasm] + L-Arginine [cytosol] | several | - | adiC [b4115] | -
L-arginine transport out via proton antiport (cytoplasm to periplasm) | L-Arginine [cytosol] + H+ [periplasm] => L-Arginine [periplasm] + H+ [cytosol] | several | - | argO [b2923] | -
L-arginine transport via ABC system (periplasm) | L-Arginine [periplasm] + ATP [cytosol] + H2O [cytosol] => ADP [cytosol] + L-Arginine [cytosol] + H+ [cytosol] + Phosphate [cytosol] | several | 3.6.3.21 | (argT [b2310] and hisQ [b2308] and hisP [b2306] and hisM [b2307]) or (artQ [b0862] and artJ [b0860] and artP [b0864] and artM [b0861]) or (artQ [b0862] and artP [b0864] and artI [b0863] and artM [b0861]) | -
Ornithine transport via ABC system (periplasm) | ATP [cytosol] + H2O [cytosol] + Ornithine [periplasm] => ADP [cytosol] + H+ [cytosol] + Ornithine [cytosol] + Phosphate [cytosol] | several | 3.6.3.21 | hisM [b2307] and hisQ [b2308] and hisP [b2306] and argT [b2310] | -
Putrescine transport in via proton symport | H+ [periplasm] + Putrescine [periplasm] => H+ [cytosol] + Putrescine [cytosol] | several | - | potE [b0692] or puuP [b1296] or plaP [b2014] | -
Transport of poly-?-1,6-N-acetyl-D-glucosamine (poly-?-1,6-N-acetyl-D-glucosamine synthase) | Poly-?-1,6-N-acetyl-D-glucosamine [cytosol] => Poly-?-1,6-N-acetyl-D-glucosamine [periplasm] | several | - | pgaD [b1021] and pgaC [b1022] | -
Pyridoxamine import | Pyridoxamine [periplasm] => Pyridoxamine [cytosol] | several | - | - | -
Pyridoxine import | Pyridoxine [periplasm] => Pyridoxine [cytosol] | several | - | - | -
Pyridoxal import | Pyridoxal [periplasm] => Pyridoxal [cytosol] | several | - | - | -
Quinate transport (periplasm) | Quinate [periplasm] <=> Quinate [cytosol] | several | - | - | -
D-ribose transport via ABC system (periplasm) | ATP [cytosol] + H2O [cytosol] + D-Ribose [periplasm] => ADP [cytosol] + H+ [cytosol] + Phosphate [cytosol] + D-Ribose [cytosol] | several | 3.6.3.17 | (ytfT [b4230] and ytfQ [b4227] and ytfR [b4485] and yjfF [b4231]) or (rbsC [b3750] and rbsB [b3751] and rbsA [b3749] and rbsD [b3748]) or (alsB [b4088] and alsC [b4086] and alsA [b4087]) | -
L-rhamnose transport via proton symport (periplasm) | H+ [periplasm] + L-Rhamnose [periplasm] => H+ [cytosol] + L-Rhamnose [cytosol] | several | - | rhaT [b3907] | -
D-sorbitol transport via PEP:Pyr PTS (periplasm) | Phosphoenolpyruvate [cytosol] + D-Sorbitol [periplasm] => Pyruvate [cytosol] + D-Sorbitol 6-phosphate [cytosol] | several | - | ptsI [b2416] and srlB [b2704] and srlE [b2703] and srlA [b2702] and ptsH [b2415] | -
Shikimate transport in via proton symport (periplasm) | H+ [periplasm] + Shikimate [periplasm] => H+ [cytosol] + Shikimate [cytosol] | several | - | shiA [b1981] | -
Sulfoquinovose transporter | Sulphoquinovose [periplasm] => Sulphoquinovose [cytosol] | several | - | yihO [b3876] | -
Sucrose transport via PEP:Pyr  (periplasm) | Phosphoenolpyruvate [cytosol] + Sucrose [periplasm] => Pyruvate [cytosol] + Sucrose 6-phosphate [cytosol] | several | - | crr [b2417] and ptsH [b2415] and ptsI [b2416] and murP [b2429] | -
Sulfoacetate transport via ABC system (periplasm) | ATP [cytosol] + H2O [cytosol] + Sulfoacetate [periplasm] => ADP [cytosol] + H+ [cytosol] + Phosphate [cytosol] + Sulfoacetate [cytosol] | several | - | ssuC [b0934] and ssuB [b0933] and ssuA [b0936] | -
D-tartrate transport via proton symport (3 H) (periplasm) | 3 H+ [periplasm] + D-tartrate [periplasm] => 3 H+ [cytosol] + D-tartrate [cytosol] | several | - | dcuB [b4123] | -
Taurine transport via ABC system (periplasm) | ATP [cytosol] + H2O [cytosol] + Taurine [periplasm] => ADP [cytosol] + H+ [cytosol] + Phosphate [cytosol] + Taurine [cytosol] | several | 3.6.3.36 | tauA [b0365] and tauC [b0367] and tauB [b0366] | -
Thiol:disulfide reductase (DsbC) | Protein disulfide isomerase II (oxidized) [periplasm] + Fused thiol:disulfide interchange protein (reduced) [cytosol] => Protein disulfide isomerase II (reduced) [periplasm] + Fused thiol:disulfide interchange protein (oxidized) [cytosol] | several | - | dsbC [b2893] and dsbD [b4136] | -
Thiol:disulfide reductase (DsbG) | Fused thiol:disulfide interchange protein (reduced) [cytosol] + Periplasmic disulfide isomerase/thiol-disulphide oxidase (oxidized) [periplasm] => Fused thiol:disulfide interchange protein (oxidized) [cytosol] + Periplasmic disulfide isomerase/thiol-disulphide oxidase (reduced) [periplasm] | several | - | dsbG [b0604] and dsbD [b4136] | -
Thymidine transport in via proton symport (periplasm) | H+ [periplasm] + Thymidine [periplasm] => H+ [cytosol] + Thymidine [cytosol] | several | - | nupG [b2964] or nupC [b2393] | -
Thymidine transport in via proton symport (periplasm) | H+ [periplasm] + Thymidine [periplasm] <=> H+ [cytosol] + Thymidine [cytosol] | several | - | xapB [b2406] | -
Thiamine transport via ABC system (periplasm) | ATP [cytosol] + H2O [cytosol] + Thiamin [periplasm] => ADP [cytosol] + H+ [cytosol] + Phosphate [cytosol] + Thiamin [cytosol] | several | - | thiQ [b0066] and thiB [b0068] and thiP [b0067] | -
Thymine transport out via proton antiport (periplasm) | H+ [periplasm] + Thymine [cytosol] => H+ [cytosol] + Thymine [periplasm] | several | - | - | -
Trehalose transport via PEP:Pyr PTS (periplasm) | Phosphoenolpyruvate [cytosol] + Trehalose [periplasm] => Pyruvate [cytosol] + Alpha,alpha'-Trehalose 6-phosphate [cytosol] | several | 2.7.1.69 | crr [b2417] and treB [b4240] and ptsI [b2416] and ptsH [b2415] | -
Uric acid transporter | H+ [periplasm] + Urate [periplasm] => H+ [cytosol] + Urate [cytosol] | several | - | uacT [b2888] | -
Urea transport via facilitate diffusion (periplasm) | Urea [periplasm] <=> Urea [cytosol] | several | - | glpF [b3927] | -
Uridine transport in via proton symport (periplasm) | H+ [periplasm] + Uridine [periplasm] => H+ [cytosol] + Uridine [cytosol] | several | - | nupG [b2964] or nupC [b2393] | -
Uridine transport in via proton symport (periplasm) | H+ [periplasm] + Uridine [periplasm] <=> H+ [cytosol] + Uridine [cytosol] | several | - | xapB [b2406] | -
Xanthine transport in via proton symport (periplasm) | H+ [periplasm] + Xanthine [periplasm] => H+ [cytosol] + Xanthine [cytosol] | several | - | xanQ [b2882] or xanP [b3654] or uacT [b2888] | -
Xanthine reversible transport (periplasm) | Xanthine [periplasm] <=> Xanthine [cytosol] | several | - | - | -
Xanthosine transport via proton symport (periplasm) | H+ [periplasm] + Xanthosine [periplasm] <=> H+ [cytosol] + Xanthosine [cytosol] | several | - | xapB [b2406] | -
L-xylulose transport in via proton symport (periplasm) | H+ [periplasm] + L-Xylulose [periplasm] => H+ [cytosol] + L-Xylulose [cytosol] | several | - | yiaM [b3577] and yiaN [b3578] and yiaO [b3579] | -
D-xylose transport via ABC system (periplasm) | ATP [cytosol] + H2O [cytosol] + D-Xylose [periplasm] => ADP [cytosol] + H+ [cytosol] + Phosphate [cytosol] + D-Xylose [cytosol] | several | - | xylH [b3568] and xylF [b3566] and xylG [b3567] | -
D-xylose transport in via proton symport (periplasm) | H+ [periplasm] + D-Xylose [periplasm] => H+ [cytosol] + D-Xylose [cytosol] | several | - | xylE [b4031] | -
Autoinducer-2 ABC transporter | ATP [cytosol] + H2O [cytosol] + (2R,4S)-2-methyl-2,3,3,4-tetrahydroxytetrahydrofuran [periplasm] => ADP [cytosol] + H+ [cytosol] + (2R,4S)-2-methyl-2,3,3,4-tetrahydroxytetrahydrofuran [cytosol] + Phosphate [cytosol] | several | - | lsrB [b1516] and lsrA [b1513] and lsrD [b1515] and lsrC [b1514] | -
Quorum signal AI-2 exporter | (2R,4S)-2-methyl-2,3,3,4-tetrahydroxytetrahydrofuran [cytosol] => (2R,4S)-2-methyl-2,3,3,4-tetrahydroxytetrahydrofuran [periplasm] | several | - | tqsA [b1601] | -
L-alanine transport via ABC system (periplasm) | L-Alanine [periplasm] + ATP [cytosol] + H2O [cytosol] => ADP [cytosol] + L-Alanine [cytosol] + H+ [cytosol] + Phosphate [cytosol] | several | - | livF [b3454] and livM [b3456] and livG [b3455] and livJ [b3460] and livH [b3457] | -
L-alanine export via facilited diffusion | L-Alanine [cytosol] => L-Alanine [periplasm] | several | - | alaE [b2670] | -
L-alanine transport in via proton symport (periplasm) | L-Alanine [periplasm] + H+ [periplasm] => L-Alanine [cytosol] + H+ [cytosol] | several | - | cycA [b4208] or dtpC [b4130] | -
L-alanine transport in via sodium symport (periplasm) | L-Alanine [periplasm] + Sodium [periplasm] => L-Alanine [cytosol] + Sodium [cytosol] | several | - | yaaJ [b0007] | -
L-arabinose transport via ABC system (periplasm) | L-Arabinose [periplasm] + ATP [cytosol] + H2O [cytosol] => ADP [cytosol] + L-Arabinose [cytosol] + H+ [cytosol] + Phosphate [cytosol] | several | 3.6.3.17 | araH [b4460] and araF [b1901] and araG [b1900] | -
L-arabinose transport via proton symport (periplasm) | L-Arabinose [periplasm] + H+ [periplasm] <=> L-Arabinose [cytosol] + H+ [cytosol] | several | - | araE [b2841] | -
L-arabinose transport via proton antiport (periplasm) | L-Arabinose [cytosol] + H+ [periplasm] => L-Arabinose [periplasm] + H+ [cytosol] | several | - | ydeA [b1528] | -
Lysine/Cadaverine antiporter (periplasm) | 1,5-Diaminopentane [cytosol] + H+ [periplasm] + L-Lysine [periplasm] => 1,5-Diaminopentane [periplasm] + H+ [cytosol] + L-Lysine [cytosol] | several | - | cadB [b4132] | -
L-lysine transport out via proton antiport (cytoplasm to periplasm) | H+ [periplasm] + L-Lysine [cytosol] => H+ [cytosol] + L-Lysine [periplasm] | several | - | argO [b2923] or lysO [b0874] | -
L-lysine transport via ABC system (periplasm) | ATP [cytosol] + H2O [cytosol] + L-Lysine [periplasm] => ADP [cytosol] + H+ [cytosol] + L-Lysine [cytosol] + Phosphate [cytosol] | several | 3.6.3.21 | hisQ [b2308] and hisP [b2306] and argT [b2310] and hisM [b2307] | -
L-lysine transport in via proton symport (periplasm) | H+ [periplasm] + L-Lysine [periplasm] => H+ [cytosol] + L-Lysine [cytosol] | several | - | lysP [b2156] | -
Choline transport via ABC system (periplasm) | ATP [cytosol] + Choline [periplasm] + H2O [cytosol] => ADP [cytosol] + Choline [cytosol] + H+ [cytosol] + Phosphate [cytosol] | several | - | yehX [b2129] and yehW [b2128] and osmF [b2131] and yehY [b2130] | -
Choline transport via proton antiport (periplasm) | Choline [cytosol] + H+ [periplasm] => Choline [periplasm] + H+ [cytosol] | several | - | emrE [b0543] | -
Choline transport via proton symport (periplasm) | Choline [periplasm] + H+ [periplasm] => Choline [cytosol] + H+ [cytosol] | several | - | betT [b0314] or yeaV [b1801] | -
D-carnitine transport via ABC system (periplasm) | ATP [cytosol] + D-Carnitine [periplasm] + H2O [cytosol] => ADP [cytosol] + D-Carnitine [cytosol] + H+ [cytosol] + Phosphate [cytosol] | several | - | proX [b2679] and proV [b2677] and proW [b2678] | -
D-carnitine outward transport (H+ antiport) | D-Carnitine [periplasm] + H+ [periplasm] <=> D-Carnitine [cytosol] + H+ [cytosol] | several | - | proP [b4111] | -
L-carnitine/D-carnitine antiporter (periplasm) | D-Carnitine [cytosol] + L-Carnitine [periplasm] => D-Carnitine [periplasm] + L-Carnitine [cytosol] | several | - | caiT [b0040] | -
L-cysteine export via ABC system (cytoplasm to periplasm) | ATP [cytosol] + L-Cysteine [cytosol] + H2O [cytosol] => ADP [cytosol] + L-Cysteine [periplasm] + H+ [cytosol] + Phosphate [cytosol] | several | 3.6.3.21 | cydD [b0887] and cydC [b0886] | -
L-cysteine uptake via ABC system (periplasm) | ATP [cytosol] + L-Cysteine [periplasm] + H2O [cytosol] => ADP [cytosol] + L-Cysteine [cytosol] + H+ [cytosol] + Phosphate [cytosol] | several | 3.6.3.21 | tcyL [b1918] and tcyJ [b1920] and tcyN [b1917] | -
L-cysteine export via facilitated transport | L-Cysteine [cytosol] => L-Cysteine [periplasm] | several | - | eamB [b2578] or eamA [b1533] | -
Formate transport via proton symport (uptake only, periplasm) | Formate [periplasm] + H+ [periplasm] => Formate [cytosol] + H+ [cytosol] | several | - | focA [b0904] or focB [b2492] | -
Formate transport via diffusion (cytoplasm to periplasm) | Formate [cytosol] => Formate [periplasm] | several | - | focA [b0904] or focB [b2492] | -
Glycine betaine transport via ABC system (periplasm) | ATP [cytosol] + Glycine betaine [periplasm] + H2O [cytosol] => ADP [cytosol] + Glycine betaine [cytosol] + H+ [cytosol] + Phosphate [cytosol] | several | - | (osmF [b2131] and yehX [b2129] and yehY [b2130] and yehW [b2128]) or (proV [b2677] and proX [b2679] and proW [b2678]) | -
Glycine betaine transport via proton antiport (periplasm) | Glycine betaine [cytosol] + H+ [periplasm] => Glycine betaine [periplasm] + H+ [cytosol] | several | - | emrE [b0543] | -
Glycine betaine transport via proton symport (periplasm) | Glycine betaine [periplasm] + H+ [periplasm] => Glycine betaine [cytosol] + H+ [cytosol] | several | - | yeaV [b1801] or proP [b4111] | -
Glycine transport in via proton symport (periplasm) | Glycine [periplasm] + H+ [periplasm] => Glycine [cytosol] + H+ [cytosol] | several | - | yeaV [b1801] or cycA [b4208] | -
Glycine transport via facillitated diffusion | Glycine [cytosol] <=> Glycine [periplasm] | several | - | glpF [b3927] | -
Glycine transport in via sodium symport (periplasm) | Glycine [periplasm] + Sodium [periplasm] => Glycine [cytosol] + Sodium [cytosol] | several | - | yaaJ [b0007] | -
Guanosine transport in via proton symport (periplasm) | Guanosine [periplasm] + H+ [periplasm] => Guanosine [cytosol] + H+ [cytosol] | several | - | nupG [b2964] | -
Guanosine transport out via proton antiport (periplasm) | Guanosine [cytosol] + H+ [periplasm] => Guanosine [periplasm] + H+ [cytosol] | several | - | nepI [b3662] | -
Glutathione export via ABC system (cytoplasm to periplasm) | ATP [cytosol] + Reduced glutathione [cytosol] + H2O [cytosol] => ADP [cytosol] + Reduced glutathione [periplasm] + H+ [cytosol] + Phosphate [cytosol] | several | - | cydC [b0886] and cydD [b0887] | -
Reduced glutathione via ABC system (periplasm) | ATP [cytosol] + Reduced glutathione [periplasm] + H2O [cytosol] => ADP [cytosol] + Reduced glutathione [cytosol] + H+ [cytosol] + Phosphate [cytosol] | several | - | gsiC [b0831] and gsiB [b0830] and gsiA [b0829] and gsiD [b0832] | -
L-isoleucine transport via ABC system (periplasm) | ATP [cytosol] + H2O [cytosol] + L-Isoleucine [periplasm] => ADP [cytosol] + H+ [cytosol] + L-Isoleucine [cytosol] + Phosphate [cytosol] | several | - | livM [b3456] and livG [b3455] and livJ [b3460] and livH [b3457] and livF [b3454] | -
L-isoleucine transport out via proton antiport (periplasm) | H+ [periplasm] + L-Isoleucine [cytosol] => H+ [cytosol] + L-Isoleucine [periplasm] | several | - | yjeH [b4141] | -
L-isoleucine reversible transport via proton symport (periplasm) | H+ [periplasm] + L-Isoleucine [periplasm] => H+ [cytosol] + L-Isoleucine [cytosol] | several | - | brnQ [b0401] | -
Indole transport via proton symport, irreversible (periplasm) | H+ [cytosol] + Indole [cytosol] => H+ [periplasm] + Indole [periplasm] | several | - | acrF [b3266] and acrE [b3265] and tolC [b3035] | -
Indole transport via proton symport, reversible (periplasm) | H+ [periplasm] + Indole [periplasm] => H+ [cytosol] + Indole [cytosol] | several | - | mtr [b3161] | -
Inosine transport in via proton symport (periplasm) | H+ [periplasm] + Inosine [periplasm] => H+ [cytosol] + Inosine [cytosol] | several | - | nupG [b2964] or xapB [b2406] or nupC [b2393] | -
Inosine transport out via proton antiport (perisplasm) | H+ [periplasm] + Inosine [cytosol] => H+ [cytosol] + Inosine [periplasm] | several | - | nepI [b3662] | -
Lactose transport via proton aniport (periplasm) | H+ [periplasm] + Lactose [cytosol] => H+ [cytosol] + Lactose [periplasm] | several | - | ydeA [b1528] or setB [b2170] or setA [b0070] | -
Lactose transport via proton symport (periplasm) | H+ [periplasm] + Lactose [periplasm] => H+ [cytosol] + Lactose [cytosol] | several | - | lacY [b0343] | -
L-leucine transport via ABC system (periplasm) | ATP [cytosol] + H2O [cytosol] + L-Leucine [periplasm] => ADP [cytosol] + H+ [cytosol] + L-Leucine [cytosol] + Phosphate [cytosol] | several | - | (livG [b3455] and livJ [b3460] and livH [b3457] and livF [b3454] and livM [b3456]) or (livK [b3458] and livM [b3456] and livG [b3455] and livH [b3457] and livF [b3454]) | -
L-leucine transport out via proton antiport (periplasm) | H+ [periplasm] + L-Leucine [cytosol] => H+ [cytosol] + L-Leucine [periplasm] | several | - | leuE [b1798] or yjeH [b4141] | -
L-leucine reversible transport via proton symport (periplasm) | H+ [periplasm] + L-Leucine [periplasm] => H+ [cytosol] + L-Leucine [cytosol] | several | - | brnQ [b0401] | -
Melibiose transport in via symport (periplasm) | H+ [periplasm] + Melibiose [periplasm] => H+ [cytosol] + Melibiose [cytosol] | several | - | melB [b4120] or lacY [b0343] | -
Melibiose transport in via antiport (periplasm) | H+ [periplasm] + Melibiose [cytosol] => H+ [cytosol] + Melibiose [periplasm] | several | - | ydeA [b1528] | -
L-methionine transport via ABC system (periplasm) | ATP [cytosol] + H2O [cytosol] + L-Methionine [periplasm] => ADP [cytosol] + H+ [cytosol] + L-Methionine [cytosol] + Phosphate [cytosol] | several | - | metI [b0198] and metQ [b0197] and metN [b0199] | -
L-methionine tranport out via proton antiport (periplasm) | H+ [periplasm] + L-Methionine [cytosol] => H+ [cytosol] + L-Methionine [periplasm] | several | - | leuE [b1798] or yjeH [b4141] | -
Manganese transport in via permease (no H+) | Manganese [cytosol] => Manganese [periplasm] | several | - | mntP [b1821] | -
Manganese (Mn+2) transport in via proton symport (periplasm) | H+ [periplasm] + Manganese [periplasm] => H+ [cytosol] + Manganese [cytosol] | several | - | mntH [b2392] | -
L-phenylalanine reversible transport via proton symport (periplasm) | H+ [periplasm] + L-Phenylalanine [periplasm] <=> H+ [cytosol] + L-Phenylalanine [cytosol] | several | - | pheP [b0576] or aroP [b0112] | -
L-phenylalanine transport out (periplasm) | L-Phenylalanine [cytosol] => L-Phenylalanine [periplasm] | several | - | yddG [b1473] | -
L-serine reversible transport via proton symport (periplasm) | H+ [periplasm] + L-Serine [periplasm] => H+ [cytosol] + L-Serine [cytosol] | several | - | sdaC [b2796] or tdcC [b3116] | -
L-serine export via facilitated transport | L-Serine [cytosol] => L-Serine [periplasm] | several | - | eamA [b1533] | -
L-serine via sodium symport (periplasm) | Sodium [periplasm] + L-Serine [periplasm] => Sodium [cytosol] + L-Serine [cytosol] | several | - | sstT [b3089] | -
Spermidine transport via ABC system (periplasm) | ATP [cytosol] + H2O [cytosol] + Spermidine [periplasm] => ADP [cytosol] + H+ [cytosol] + Phosphate [cytosol] + Spermidine [cytosol] | several | 3.6.3.31 | (potD [b1123] and potB [b1125] and potC [b1124] and potA [b1126]) or (ydcV [b1443] and ydcU [b1442] and ydcT [b1441] and ydcS [b1440]) | -
Spermidine transport out via proton antiport (periplasm) | H+ [periplasm] + Spermidine [cytosol] => H+ [cytosol] + Spermidine [periplasm] | several | - | mdtJ [b1600] and mdtI [b1599] | -
L-threonine transport via ABC system (periplasm) | ATP [cytosol] + H2O [cytosol] + L-Threonine [periplasm] => ADP [cytosol] + H+ [cytosol] + Phosphate [cytosol] + L-Threonine [cytosol] | several | - | livM [b3456] and livG [b3455] and livJ [b3460] and livH [b3457] and livF [b3454] | -
L-threonine efflux transport via proton antiport (periplasm) | H+ [periplasm] + L-Threonine [cytosol] => H+ [cytosol] + L-Threonine [periplasm] | several | - | rhtA [b0813] or rhtC [b3823] | -
L-threonine reversible transport via proton symport (periplasm) | H+ [periplasm] + L-Threonine [periplasm] => H+ [cytosol] + L-Threonine [cytosol] | several | - | tdcC [b3116] | -
L-threonine  via sodium symport (periplasm) | Sodium [periplasm] + L-Threonine [periplasm] => Sodium [cytosol] + L-Threonine [cytosol] | several | - | sstT [b3089] | -
L-tryptophan reversible transport via proton symport (periplasm) | H+ [periplasm] + L-Tryptophan [periplasm] <=> H+ [cytosol] + L-Tryptophan [cytosol] | several | - | mtr [b3161] or tnaB [b3709] or aroP [b0112] | -
L-tryptophan transport out (periplasm) | L-Tryptophan [cytosol] => L-Tryptophan [periplasm] | several | - | yddG [b1473] | -
L-tyrosine reversible transport via proton symport (periplasm) | H+ [periplasm] + L-Tyrosine [periplasm] <=> H+ [cytosol] + L-Tyrosine [cytosol] | several | - | tyrP [b1907] or aroP [b0112] | -
L-tyrosine transport out (periplasm) | L-Tyrosine [cytosol] => L-Tyrosine [periplasm] | several | - | yddG [b1473] | -
Uracil transport in via proton symport (periplasm) | H+ [periplasm] + Uracil [periplasm] => H+ [cytosol] + Uracil [cytosol] | several | - | uraA [b2497] or rutG [b1006] | -
Uracil export via facillitated diffusion (periplasm) | Uracil [cytosol] => Uracil [periplasm] | several | - | - | -
L-valine transport via ABC system (periplasm) | ATP [cytosol] + H2O [cytosol] + L-Valine [periplasm] => ADP [cytosol] + H+ [cytosol] + Phosphate [cytosol] + L-Valine [cytosol] | several | - | livH [b3457] and livM [b3456] and livJ [b3460] and livG [b3455] and livF [b3454] | -
L-valine transport out via proton antiport (periplasm) | H+ [periplasm] + L-Valine [cytosol] => H+ [cytosol] + L-Valine [periplasm] | several | - | (ygaH [b2683] and ygaZ [b2682]) or yjeH [b4141] | -
L-valine reversible transport via proton symport (periplasm) | H+ [periplasm] + L-Valine [periplasm] => H+ [cytosol] + L-Valine [cytosol] | several | - | brnQ [b0401] | -

Subsystem: Transport, Inner Membrane